Straboviridae baseplate wedge protein Gp10
KEGG ortholog K26780
Symbol: gp10

Pathways
  Virion - Bacteriophages T4 and T7 (map03259)

Functional classification
  KEGG Orthology (KO) > Brite Hierarchies > Viral protein families > Viral proteins
  Viral proteins > dsDNA viruses (phages) > Escherichia phage

Cross-references
  TC: 1.K.1.1.1

References
  Prilipov AG et al. Nucleotide sequences of bacteriophage T4 genes 9, 10 and 11. Nucleic Acids Res 17:3303 (1989) PMID:2726468
  Leiman PG et al. Evolution of bacteriophage tails: Structure of T4 gene product 10. J Mol Biol 358:912-21 (2006) doi:10.1016/j.jmb.2006.02.058
